Pathway figure: Calcineurin Signaling Regulates Neural Induction Through Antagonizing the BMP Pathway
Paper: Calcineurin Signaling Regulates Neural Induction Through Antagonizing the BMP Pathway. Ahryon Cho, et al. Neuron. ;82(1):109-124. PMC4011666, F7
Candidate Homo sapiens genes, from OCR of the figure and alias matching: SMAD5, SMAD1, SMAD4

Caption: Model depicting the proposed mechanism for inhibition of BMP signaling by CaN. FGF signaling triggers an increase of intracellular Ca2+, which activates the CaN phosphatase complex consisting of CnA, CnB, and CaM. Activated CaN specifically dephosphorylates pSmad1/5C-term, thereby opposing BMP signaling. A lack of CaN activity results in an increase of nuclear pSmad1/5C-term and an enhanced or ectopic activation of BMP-regulated transcription. BMPR, BMP receptor; CnA, calcineurin subunit A; CnB, calcineurin subunit B; FGFR, FGF receptor; TRPC, canonical transient receptor potential.
